# Hyperornithinemia with Gyrate Atrophy (HOGA) (SMP0000505, PW000481)

Organism: Homo sapiens
Category: Metabolite Pathway / Disease

## Description
Hyperornithinemia with gyrate atrophy (HOGA), also known as gyrate atrophy of the choroid and retina, OAT deficiency, ornithine aminotransferase deficiency, ornithine keto acid aminotransferase deficiency) is an autosomal recessive disorder of ornithine metabolism caused by a defective ornithine aminotransferase (OAT). OAT catalyzes the conversion of ornithine into proline which is a conditionally essential amino acid. This disease is characterized by a very large accumulation of ornithine in the blood, urine, spinal fluid, and aqueous humour. Symptoms of the disease include early cataract formation, progressive chorioretinal degeneration, and type II muscle fiber atrophy. Some cases of HOGA are vitamin B6-responsive.

## Reactions and transport
1. Carbon dioxide + 2 Adenosine triphosphate + Ammonia + Water => Carbamoyl phosphate + Phosphoric acid + 2 Adenosine diphosphate; catalysed by Carbamoyl-phosphate synthase [ammonia], mitochondrial (CPS1); EC 6.3.4.16; in Mitochondrion
2. Carbamoyl phosphate + Ornithine => Citrulline + Phosphate; catalysed by Ornithine carbamoyltransferase, mitochondrial (OTC); EC 2.1.3.3; in Mitochondrial Matrix
3. Transport: 0 Citrulline [Mitochondrial Matrix] + Ornithine [Cytoplasm] => 0 Citrulline [Cytoplasm] + Ornithine [Mitochondrial Matrix]; transporter: Mitochondrial ornithine transporter 1 (SLC25A15)
4. L-Aspartic acid + Citrulline + Adenosine triphosphate => Adenosine monophosphate + Argininosuccinic acid + Pyrophosphate; catalysed by Argininosuccinate synthase (ASS1); EC 6.3.4.5; in Cytoplasm
5. 2 Argininosuccinic acid => Fumaric acid + L-Arginine; catalysed by Argininosuccinate lyase (ASL); EC 4.3.2.1; in Cytoplasm
6. L-Arginine + Water => Ornithine + Urea; catalysed by Arginase-1 (ARG1); EC 3.5.3.1; in Cytoplasm
7. 4 Oxygen + 2 L-Arginine + 3 NADPH => 2 Nitric oxide + 3 NADP + 2 N(omega)-Hydroxyarginine + 4 Water; catalysed by Nitric-oxide synthase, brain (NOS1); EC 1.14.13.39; in Cell Membrane
8. Glycine + L-Arginine <=> Guanidoacetic acid + Ornithine; catalysed by Glycine amidinotransferase, mitochondrial (GATM); EC 2.1.4.1; in Mitochondrial Matrix
9. Guanidoacetic acid + S-Adenosylmethionine => Creatine + S-Adenosylhomocysteine; catalysed by Guanidinoacetate N-methyltransferase (GAMT); EC 2.1.1.2; in Cytoplasm
10. Creatine + Adenosine triphosphate => Phosphocreatine + Adenosine diphosphate; catalysed by Creatine kinase B-type (CKB); EC 2.7.3.2; in Cytoplasm
11. L-Arginine + tRNA(Arg) + Adenosine triphosphate => Adenosine monophosphate + Pyrophosphate + L-Arginyl-tRNA(Arg); catalysed by Probable arginine--tRNA ligase, mitochondrial (RARS2); EC 6.1.1.19; in Mitochondrial Matrix
12. Oxoglutaric acid + Ornithine <=> L-Glutamic γ-semialdehyde + L-Glutamic acid; catalysed by Ornithine aminotransferase, mitochondrial (OAT); EC 2.6.1.13; in Mitochondrial Matrix
13. Water + L-Glutamic acid + NAD => Ammonia + Oxoglutaric acid + NADH; catalysed by Glutamate dehydrogenase 1, mitochondrial (GLUD1); EC 1.4.1.3; in Mitochondrial Matrix
14. L-Glutamic γ-semialdehyde + Water + NAD => L-Glutamic acid + NADH + Hydrogen Ion; catalysed by Delta-1-pyrroline-5-carboxylate dehydrogenase, mitochondrial (ALDH4A1); EC 1.2.1.88; in Mitochondrial Matrix
15. L-Glutamic γ-semialdehyde <=> 1-Pyrroline-5-carboxylic acid; spontaneous; in Mitochondrial Matrix
16. 2 Water + 1-Pyrroline-5-carboxylic acid + NAD <=> L-Glutamic acid + NADH; catalysed by Delta-1-pyrroline-5-carboxylate dehydrogenase, mitochondrial (ALDH4A1); EC 1.2.1.88; in Mitochondrial Matrix
17. 1-Pyrroline-5-carboxylic acid <=> L-Proline; catalysed by Proline dehydrogenase 1, mitochondrial (PRODH); EC 1.5.5.2; in Mitochondrial Matrix
18. L-Proline => D-Proline; in Cytosol
19. D-Proline + Water + Oxygen => 1-Pyrroline-2-carboxylic acid + Hydrogen peroxide + Ammonia; catalysed by D-amino-acid oxidase (DAO); EC 1.4.3.3; in Lysosome
20. Adenosine triphosphate + tRNA(Pro) + L-Proline => Adenosine monophosphate + L-Prolyl-tRNA(Pro) + Pyrophosphate; catalysed by Bifunctional glutamate/proline--tRNA ligase (EPRS1); EC 6.1.1.17; in Cytoplasm
21. L-Proline + NAD => 1-Pyrroline-5-carboxylic acid + NADH; catalysed by Pyrroline-5-carboxylate reductase 2 (PYCR2); EC 1.5.1.2; in Cytoplasm
22. Oxygen + Oxoglutaric acid + L-Proline => 4-Hydroxyproline + Carbon dioxide + Succinic acid; catalysed by Prolyl 4-hydroxylase (P4HA3); EC 1.14.11.2; in Cytoplasm
23. Water + 4-Hydroxyproline + Oxygen => 1-Pyrroline-4-hydroxy-2-carboxylate + Hydrogen peroxide + Ammonia; catalysed by D-amino-acid oxidase (DAO); EC 1.4.3.3; in Lysosome
24. 4-Hydroxyproline <=> Pyrroline hydroxycarboxylic acid; catalysed by Proline dehydrogenase 1, mitochondrial (PRODH); EC 1.5.5.2; in Mitochondrial Matrix
25. NAD + Water + Pyrroline hydroxycarboxylic acid => 4-Hydroxy-L-glutamic acid + NADPH; catalysed by Delta-1-pyrroline-5-carboxylate dehydrogenase, mitochondrial (ALDH4A1); EC 1.2.1.88; in Mitochondrion
26. Oxalacetic acid + 4-Hydroxy-L-glutamic acid => L-Aspartic acid + 4-Hydroxy-2-oxoglutaric acid; catalysed by Aspartate aminotransferase, cytoplasmic (GOT1); in Cytosol
27. 4-Hydroxy-L-glutamic acid <=> L-4-Hydroxyglutamate semialdehyde; catalysed by Proline dehydrogenase 1, mitochondrial (PRODH); EC 1.5.5.2; in Mitochondrion
28. NAD + 4-Hydroxy-L-glutamic acid + Water => NADPH + L-4-Hydroxyglutamate semialdehyde; catalysed by Delta-1-pyrroline-5-carboxylate dehydrogenase, mitochondrial (ALDH4A1); EC 1.2.1.88; in Mitochondrion
29. Pyrroline hydroxycarboxylic acid <=> L-4-Hydroxyglutamate semialdehyde; spontaneous; in Mitochondrion
30. 4-Hydroxyproline + NAD => NADH + Pyrroline hydroxycarboxylic acid; catalysed by Pyrroline-5-carboxylate reductase 2 (PYCR2); EC 1.5.1.2; in Cytoplasm

## Linked pathways
D-Arginine and D-Ornithine Metabolism (SMP0000036) via Ornithine, L-Arginine; Alanine Metabolism (SMP0000055) via L-Aspartic acid; Citric Acid Cycle (SMP0000057) via Fumaric acid

## Proteins
Delta-1-pyrroline-5-carboxylate dehydrogenase, mitochondrial (ALDH4A1, P30038); Ornithine aminotransferase, mitochondrial (OAT, P04181); Carbamoyl-phosphate synthase [ammonia], mitochondrial (CPS1, P31327); Probable arginine--tRNA ligase, mitochondrial (RARS2, Q5T160); Proline dehydrogenase 1, mitochondrial (PRODH, O43272); Bifunctional glutamate/proline--tRNA ligase (EPRS1, P07814); Prolyl 4-hydroxylase subunit alpha-3 (P4HA3, Q7Z4N8); Aspartate aminotransferase, cytoplasmic (GOT1, P17174); Pyrroline-5-carboxylate reductase 2 (PYCR2, Q96C36); Arginase-1 (ARG1, P05089); Argininosuccinate lyase (ASL, P04424); Glycine amidinotransferase, mitochondrial (GATM, P50440); Creatine kinase B-type (CKB, P12277); D-amino-acid oxidase (DAO, P14920); Argininosuccinate synthase (ASS1, P00966); Mitochondrial ornithine transporter 1 (SLC25A15, Q9Y619); Nitric oxide synthase, brain (NOS1, P29475); Ornithine carbamoyltransferase, mitochondrial (OTC, P00480); Guanidinoacetate N-methyltransferase (GAMT, Q14353); Glutamate dehydrogenase 1, mitochondrial (GLUD1, P00367)

## Metabolites
1-Pyrroline-2-carboxylic acid; 1-Pyrroline-4-hydroxy-2-carboxylate; 1-Pyrroline-5-carboxylic acid; 4-Hydroxy-2-oxoglutaric acid; 4-Hydroxy-L-glutamic acid; 4-Hydroxyproline; Adenosine diphosphate; Adenosine monophosphate; Adenosine triphosphate; Ammonia; Argininosuccinic acid; Carbamoyl phosphate; Carbon dioxide; Citrulline; Creatine; D-Proline; Fumaric acid; Glycine; Guanidoacetic acid; Hydrogen Ion; Hydrogen peroxide; L-4-Hydroxyglutamate semialdehyde; L-Arginine; L-Aspartic acid; L-Glutamic acid; L-Glutamic γ-semialdehyde; L-Proline; N(omega)-Hydroxyarginine; NAD; NADH; NADP; NADPH; Nitric oxide; Ornithine; Oxalacetic acid; Oxoglutaric acid; Oxygen; Phosphate; Phosphocreatine; Phosphoric acid; Pyrophosphate; Pyrroline hydroxycarboxylic acid; S-Adenosylhomocysteine; S-Adenosylmethionine; Succinic acid; Urea; Water

## References
PMID 11346393, PMID 6422152, PMID 953199, PMID 19030957, PMID 9806879, PMID 6194510, PMID 6321498, PMID 11941481, PMID 3391281, PMID 3463959, PMID 2644168, PMID 9711878, PMID 12955727, PMID 11474210, PMID 3426581, PMID 3377777, PMID 3399399, PMID 3456579, PMID 3816496, PMID 2507357, PMID 8621661